Reaction: 2 Na(+) (MNXM27) [side 1] + chloride (MNXM735978) [side 1] + L-tryptophan (MNXM741553) [side 1] = 2 Na(+) (MNXM27) [side 2] + chloride (MNXM735978) [side 2] + L-tryptophan (MNXM741553) [side 2]
Mass and charge balanced. Transport between compartments.
Compounds:
- Na(+) (MNXM27; chebi:29101), Na, charge 1, SMILES [Na+]
- chloride (MNXM735978; chebi:17996), Cl, charge -1, SMILES [Cl-]
- L-tryptophan (MNXM741553; chebi:57912), C11H12N2O2, charge 0, SMILES [NH3+][C@@H](CC1=CNC2=C1C=CC=C2)C(=O)[O-]

The same reaction in each source database:
- BiGG: Chloride [cytosol] + 2 Sodium [cytosol] + L-Tryptophan [cytosol] = Chloride [extracellular] + 2 Sodium [extracellular] + L-Tryptophan [extracellular]
- Rhea: L-tryptophan(out) + chloride(out) + 2 Na(+)(out) = L-tryptophan(in) + chloride(in) + 2 Na(+)(in)
- VMH: 2 Sodium [extracellular] + Chloride [extracellular] + L-tryptophan [extracellular] => 2 Sodium [cytosol] + Chloride [cytosol] + L-tryptophan [cytosol]

Names: Transport of L-Tryptophan into the intestinal cells by ATB0 transporter

Source identifiers: BiGG TRPATB0tc, Rhea 71335, VMH TRPATB0tc
MetaNetX MNXR104942
